A KEGG ortholog group

Functional classification:
* KEGG Orthology (KO) > Brite Hierarchies > Protein families: genetic information processing > Ribosome biogenesis
* KEGG Orthology (KO) > Brite Hierarchies > RNA family > Non-coding RNAs
* Ribosome biogenesis > Related small nucleolar RNAs > Box H/ACA snoRNAs > SnoRNAs act as guides for pseudouridynation
* Non-coding RNAs > Small nucleolar RNA

This ortholog is small nucleolar RNA SNOR103.
KEGG ortholog K28288
Symbol: SNOR103

Genes in model organisms:
* Arabidopsis thaliana (thale cress): AT4G08325, AT5G08805

References:
* Chen HM and Wu SH. Mining small RNA sequencing data: a new approach to identify small nucleolar RNAs in Arabidopsis. Nucleic Acids Res 37:e69 (2009) PMID:19357091
